The reverse transcription pathway of HBV
The sequence of the RNA primer and the DNA template influence the initiation of plus-strand DNA synthesis in hepatitis B virus. Kathleen M. Haines, et al. J Mol Biol. ;370(3):471-480. PMC1991300, F1

The reverse transcription pathway of HBV. (a) The pgRNA (thin line) is the template for the synthesis of minus-strand DNA. As the minus-strand DNA (thick grey line) is synthesized, the RNase H activity of the P protein degrades the pgRNA. (b) The final RNase H cleavage leaves the 5′ end of pgRNA, which will then serve as primer for plus-strand DNA synthesis. (c) Primer translocation. The RNA primer translocates to a complementary sequence at DR2, which is near the 5′ end of the minus-strand DNA template. (d) Plus-strand DNA synthesis (thick black line) begins and proceeds to the end of the template. (e) Circularization. The 3′ end of the nascent plus-strand DNA anneals to a complementary sequence, 3′ r, on the minus-strand template and plus- strand DNA synthesis resumes. RC DNA subsequently is made. (f) In situ priming. Less frequently, plus-strand DNA synthesis initiates at DR1. DL DNA is synthesized.
